Reaction: Hypoxanthine <-> Hypoxanthine (SABIO-RK)

Escherichia coli: enzyme, ghxP (P0AF52). Source: Functional identification of the hypoxanthine/guanine transporters YjcD and YgfQ and the adenine transporters PurP and YicO of Escherichia coli K-12 (PMID 24214977).
  Hypoxanthine => Hypoxanthine; rate law Michaelis-Menten; recombinant; pH 7.5, 25 °C; Vmax 4.5e-08 ± 1.667e-09 mol s^-1 g^-1, concentration(Hypoxanthine) 1e-07 to 0.0001 M, concentration(unknown compound) 0.7 mg/ml, Vmax/Km(Hypoxanthine) 0.004017 l g^-1 s^-1, Km(Hypoxanthine) 1.12e-05 ± 4e-07 M
  Hypoxanthine => Hypoxanthine
  Hypoxanthine => Hypoxanthine; inhibited by Guanine; rate law Competitive inhibition; recombinant; pH 7.5, 25 °C; Ki(Guanine) 3.7e-06 M, concentration(unknown compound) 0.7 mg/ml, concentration(Guanine) 1e-06 to 0.001 M, concentration(Hypoxanthine) 1e-06 M
  Hypoxanthine => Hypoxanthine; inhibited by 1-Methylguanine; rate law Competitive inhibition; recombinant; pH 7.5, 25 °C; concentration(Hypoxanthine) 1e-06 M, concentration(unknown compound) 0.7 mg/ml, Ki(1-Methylguanine) 3.04e-05 M, concentration(1-Methylguanine) 1e-06 to 0.001 M
  Hypoxanthine => Hypoxanthine; inhibited by Thioguanine; rate law Competitive inhibition; recombinant; pH 7.5, 25 °C; concentration(Thioguanine) 1e-06 to 0.001 M, Ki(Thioguanine) 3.8e-06 M, concentration(unknown compound) 0.7 mg/ml, concentration(Hypoxanthine) 1e-06 M
  Hypoxanthine => Hypoxanthine; inhibited by 8-Azaguanine; rate law Competitive inhibition; recombinant; pH 7.5, 25 °C; concentration(Hypoxanthine) 1e-06 M, Ki(8-Azaguanine) 4.07e-05 M, concentration(8-Azaguanine) 1e-06 to 0.001 M, concentration(unknown compound) 0.7 mg/ml
  Hypoxanthine => Hypoxanthine; inhibited by 6-Mercaptopurine; rate law Competitive inhibition; recombinant; pH 7.5, 25 °C; concentration(unknown compound) 0.7 mg/ml, concentration(6-Mercaptopurine) 1e-06 to 0.001 M, Ki(6-Mercaptopurine) 1.66e-05 M, concentration(Hypoxanthine) 1e-06 M
  Hypoxanthine => Hypoxanthine; inhibited by Guanine
  Hypoxanthine => Hypoxanthine; inhibited by 1-Methylguanine
  Hypoxanthine => Hypoxanthine; inhibited by Thioguanine
  Hypoxanthine => Hypoxanthine; inhibited by 8-Azaguanine
  Hypoxanthine => Hypoxanthine; inhibited by 6-Mercaptopurine
Escherichia coli: enzyme, ghxQ (Q46817). Source: Functional identification of the hypoxanthine/guanine transporters YjcD and YgfQ and the adenine transporters PurP and YicO of Escherichia coli K-12 (PMID 24214977).
  Hypoxanthine => Hypoxanthine; rate law Michaelis-Menten; recombinant; pH 7.5, 25 °C; concentration(unknown compound) 0.7 mg/ml, Km(Hypoxanthine) 2.32e-05 ± 3.7e-06 M, Vmax/Km(Hypoxanthine) 0.009917 l g^-1 s^-1, Vmax 2.3e-07 ± 1.833e-08 mol s^-1 g^-1, concentration(Hypoxanthine) 1e-07 to 0.0001 M
  Hypoxanthine => Hypoxanthine; inhibited by 6-Mercaptopurine; rate law Competitive inhibition; recombinant; pH 7.5, 25 °C; concentration(6-Mercaptopurine) 1e-06 to 0.001 M, concentration(unknown compound) 0.7 mg/ml, Ki(6-Mercaptopurine) 5.46e-05 M, concentration(Hypoxanthine) 1e-06 M
  Hypoxanthine => Hypoxanthine; inhibited by 8-Azaguanine; rate law Competitive inhibition; recombinant; pH 7.5, 25 °C; concentration(8-Azaguanine) 1e-06 to 0.001 M, concentration(Hypoxanthine) 1e-06 M, concentration(unknown compound) 0.7 mg/ml, Ki(8-Azaguanine) 0.0001481 M
  Hypoxanthine => Hypoxanthine; inhibited by Thioguanine; rate law Competitive inhibition; recombinant; pH 7.5, 25 °C; concentration(unknown compound) 0.7 mg/ml, concentration(Thioguanine) 1e-06 to 0.001 M, concentration(Hypoxanthine) 1e-06 M, Ki(Thioguanine) 3.9e-06 M
  Hypoxanthine => Hypoxanthine; inhibited by 1-Methylguanine; rate law Competitive inhibition; recombinant; pH 7.5, 25 °C; concentration(1-Methylguanine) 1e-06 to 0.001 M, Ki(1-Methylguanine) 9.96e-05 M, concentration(unknown compound) 0.7 mg/ml, concentration(Hypoxanthine) 1e-06 M
  Hypoxanthine => Hypoxanthine; inhibited by Guanine; rate law Competitive inhibition; recombinant; pH 7.5, 25 °C; concentration(Hypoxanthine) 1e-06 M, concentration(Guanine) 1e-06 to 0.001 M, Ki(Guanine) 2.9e-06 M, concentration(unknown compound) 0.7 mg/ml